# GDGT ring synthase (C-3 position)
KEGG ortholog K29187
Symbol: grsB
